Pathway: Fe-Mo cofactor biosynthesis
Organism: Trichormus azollae (Anabaena azollae)

Class: Cofactor biosynthesis

Member: FeMo cofactor biosynthesis protein NifB, gene nifB, UniProt Q43883, EC 4.-.-.-
  Cofactors: [4Fe-4S] cluster
  Function: Involved in the biosynthesis of the iron-molybdenum cofactor (FeMo-co or M-cluster) found in the dinitrogenase enzyme of the nitrogenase complex in nitrogen-fixing microorganisms. NifB catalyzes the crucial step of radical SAM-dependent carbide insertion that occurs concomitant with the insertion of a 9th sulfur and the rearrangement/coupling of two [4Fe-4S] clusters into a [8Fe-9S-C] cluster, the precursor to the M-cluster.
  Evidence for the pathway: by similarity
